Pathway figure: Metastatic adrenocortical carcinoma
Paper: Metastatic adrenocortical carcinoma displays higher mutation rate and tumor heterogeneity than primary tumors. Sudheer Kumar Gara, et al. Nat Commun. 2018;9:4172. PMC6178360, Fig. 5
Text mining of the figure suggests these Homo sapiens genes: AR, AN, ATM, STOM, ERBB4, RARG, RBP3, NCOR1, NCOR2, SMARCA2, NCOA1, EP300, CREBBP, ABL1, ADCY3, ADCY9, EIF2AK2, STAT3, NANOG

Caption: Key molecular pathways altered in metastatic ACC. Network of canonical pathways that are significantly altered in metastatic ACC based on ingenuity pathway analysis (IPA) (a). Pathways that are predominantly altered in metastatic ACC including ERBB4 signaling (b), retinoic acid receptor signaling (c), G-protein-coupled receptor signaling (d), and platelet-derived growth factor receptor signaling (e). The number within each box represents the percentage of gene mutations in these tumors
